Mir216a (MGI:MGI:2676892)
GO-CAM causal activity model. Organism: Mus musculus.

Annotated activities:
- Mir216a acts causally upstream of or within cellular response to leukemia inhibitory factor [PMID 20439489]